ncam2 (ZFIN:ZDB-GENE-010822-1)
GO-CAM causal activity model. Organism: Danio rerio.

Annotated activities:
- ncam2b acts causally upstream of or within response to hypoxia [mutant phenotype: PMID 25840431]